One subsystem of iECB_1328, a genome-scale metabolic model of Escherichia coli B str. REL606: 1 reaction and 2 genes.

1. 2,4-dihydroxyhept-2-ene-1,7-dioic acid aldolase, EC 4.1.2.52
   2,4-Dihydroxyhept-2-enedioate → Pyruvate + Succinic semialdehyde  (cytosol)
   Genes: hpaI [ECB_04225] and yfaU [ECB_02171]
   KEGG R01647; MetaNetX MNXR138233

Genes: hpaI, yfaU

Subsystem: Alternate Carbon metabolism